Curated chemical-gene interactions, Comparative Toxicogenomics Database (part 20 of 37)
Organism: Rattus norvegicus

- [the compound co-treated with Estradiol] results in increased expression of MED4 mRNA (PMID 26496021)
- [the compound co-treated with bisphenol F co-treated with bisphenol S] results in decreased expression of MEI1 mRNA (PMID 36041667)
- [the compound co-treated with Estradiol] results in decreased expression of MEIS1 mRNA (PMID 26496021)
- [the compound co-treated with Genistein] results in decreased methylation of MEP1B gene (PMID 28505145)
- [the compound co-treated with enzacamene co-treated with octylmethoxycinnamate co-treated with butylparaben] results in increased expression of MET mRNA (PMID 25607892)
- [the compound co-treated with Diethylhexyl Phthalate co-treated with Dibutyl Phthalate] affects the methylation of METAP2 promoter (PMID 23359474)
- [the compound co-treated with Estradiol] results in decreased expression of METAP2 mRNA (PMID 26496021)
- [the compound co-treated with bisphenol F co-treated with bisphenol S] results in decreased expression of METAP2-PS1 mRNA (PMID 36041667)
- [the compound co-treated with tributyltin] results in increased expression of METTL1 mRNA (PMID 31129395)
- [the compound co-treated with bisphenol F co-treated with bisphenol S] results in increased expression of METTL5 mRNA (PMID 36041667)
- [the compound co-treated with Estradiol] results in increased expression of MFAP1AL1 mRNA (PMID 26496021)
- [the compound co-treated with bisphenol F co-treated with bisphenol S] results in increased expression of MFGE8 mRNA (PMID 36041667)
- [the compound co-treated with bisphenol F co-treated with bisphenol S] results in increased expression of MFN2 mRNA (PMID 36041667)
- [the compound co-treated with bisphenol F co-treated with bisphenol S] results in increased expression of MFSD14B mRNA (PMID 36041667)
- [the compound co-treated with bisphenol F co-treated with bisphenol S] results in increased expression of MFSD3 mRNA (PMID 36041667)
- [the compound co-treated with Testosterone] results in increased expression of MFSD3 mRNA (PMID 26496021)
- [the compound co-treated with bisphenol F co-treated with bisphenol S] results in decreased expression of MFSD4B1 mRNA (PMID 36041667)
- [the compound co-treated with bisphenol F co-treated with bisphenol S] results in decreased expression of MFSD8 mRNA (PMID 36041667)
- [the compound co-treated with bisphenol F co-treated with bisphenol S] results in decreased expression of MGAT4B mRNA (PMID 36041667)
- [the compound co-treated with Testosterone] results in increased expression of MGMT mRNA (PMID 26496021)
- [the compound co-treated with tributyltin] results in increased expression of MGMT mRNA (PMID 31129395)
- [the compound co-treated with Genistein] results in increased methylation of MGST3 gene (PMID 28505145)
- [the compound co-treated with bisphenol F co-treated with bisphenol S] results in increased expression of MGST3L1 mRNA (PMID 36041667)
- [the compound co-treated with Estradiol] results in increased expression of MGST3L1 mRNA (PMID 26496021)
- [the compound co-treated with tributyltin] results in decreased expression of MIB1 mRNA (PMID 31129395)
- [the compound co-treated with tributyltin] results in decreased expression of MICB mRNA (PMID 31129395)
- [the compound co-treated with Estradiol] results in increased expression of MICU3 mRNA (PMID 26496021)
- [the compound co-treated with Estradiol] results in decreased expression of MIF mRNA (PMID 26496021)
- [the compound co-treated with bisphenol F co-treated with bisphenol S] results in decreased expression of MINDY2 mRNA (PMID 36041667)
- [the compound co-treated with bisphenol F co-treated with bisphenol S] results in increased expression of MINK1 mRNA (PMID 36041667)
- [the compound co-treated with Testosterone] results in increased expression of MINPP1-PS1 mRNA (PMID 26496021)
- [the compound co-treated with bisphenol F co-treated with bisphenol S] results in increased expression of MIOX mRNA (PMID 36041667)
- [the compound co-treated with bisphenol F co-treated with bisphenol S] results in decreased expression of MIP mRNA (PMID 36041667)
- [the compound co-treated with Genistein] results in increased methylation of MIR1188 gene (PMID 28505145)
- crocin inhibits the reaction [the compound results in increased expression of MIR122 mRNA] (PMID 28689058)
- [the compound co-treated with Genistein] results in increased methylation of MIR127 gene (PMID 28505145)
- [the compound co-treated with Genistein] results in increased methylation of MIR136 gene (PMID 28505145)
- [the compound co-treated with Genistein] results in increased methylation of MIR141 gene (PMID 28505145)
- [the compound co-treated with Genistein] results in increased methylation of MIR200C gene (PMID 28505145)
- [the compound co-treated with Genistein] results in increased methylation of MIR337 gene (PMID 28505145)
- [the compound co-treated with Genistein] results in increased methylation of MIR3576 gene (PMID 28505145)
- [the compound co-treated with Genistein] results in increased methylation of MIR370 gene (PMID 28505145)
- [the compound co-treated with Genistein] results in increased methylation of MIR431 gene (PMID 28505145)
- [the compound co-treated with Genistein] results in increased methylation of MIR433 gene (PMID 28505145)
- [the compound co-treated with Genistein] results in increased methylation of MIR434 gene (PMID 28505145)
- [the compound co-treated with Genistein] results in increased methylation of MIR448 gene (PMID 28505145)
- [the compound co-treated with Genistein] results in increased methylation of MIR493 gene (PMID 28505145)
- [the compound co-treated with Genistein] results in increased methylation of MIR540 gene (PMID 28505145)
- [the compound co-treated with Genistein] results in increased methylation of MIR665 gene (PMID 28505145)
- [the compound co-treated with Genistein] results in increased methylation of MIR673 gene (PMID 28505145)
- [the compound co-treated with Genistein] results in increased methylation of MIR770 gene (PMID 28505145)
- [the compound co-treated with bisphenol F co-treated with bisphenol S] results in increased expression of MIS18A mRNA (PMID 36041667)
- [the compound co-treated with bisphenol F co-treated with bisphenol S] results in decreased expression of MIXL1 mRNA (PMID 36041667)
- Fluvastatin inhibits the reaction [the compound results in increased expression of MKI67 protein] (PMID 35465754)
- Fluvastatin promotes the reaction [taxifolin inhibits the reaction [the compound results in increased expression of MKI67 protein]] (PMID 35465754)
- taxifolin inhibits the reaction [the compound results in increased expression of MKI67 protein] (PMID 35465754)
- taxifolin promotes the reaction [Fluvastatin inhibits the reaction [the compound results in increased expression of MKI67 protein]] (PMID 35465754)
- [the compound co-treated with Genistein] results in increased methylation of MKLN1 gene (PMID 28505145)
- [the compound co-treated with Estradiol] results in decreased expression of MKNK1 mRNA (PMID 26496021)
- [the compound co-treated with bisphenol F co-treated with bisphenol S] results in increased expression of MKRN2 mRNA (PMID 36041667)
- [the compound co-treated with Estradiol] results in decreased expression of MKX mRNA (PMID 26496021)
- [the compound co-treated with bisphenol F co-treated with bisphenol S] results in decreased expression of MLF2 mRNA (PMID 36041667)
- [the compound co-treated with bisphenol F co-treated with bisphenol S] results in decreased expression of MLH3 mRNA (PMID 36041667)
- [the compound co-treated with bisphenol F co-treated with bisphenol S] results in decreased expression of MLKL mRNA (PMID 36041667)
- [the compound co-treated with Estradiol] results in increased expression of MLLT3 mRNA (PMID 26496021)
- [the compound co-treated with bisphenol F co-treated with bisphenol S] results in increased expression of MMADHC mRNA (PMID 36041667)
- [the compound co-treated with Estradiol] results in decreased expression of MMADHC mRNA (PMID 26496021)
- [the compound co-treated with bisphenol F co-treated with bisphenol S] results in decreased expression of MMP16 mRNA (PMID 36041667)
- [the compound co-treated with bisphenol F co-treated with bisphenol S] results in increased expression of MMP17 mRNA (PMID 36041667)
- [the compound co-treated with Diethylhexyl Phthalate co-treated with Dibutyl Phthalate] affects the methylation of MMP17 promoter (PMID 23359474)
- [the compound co-treated with Estradiol] results in increased expression of MMP20 mRNA (PMID 26496021)
- [the compound co-treated with bisphenol F co-treated with bisphenol S] results in decreased expression of MMP24 mRNA (PMID 36041667)
- [enzacamene co-treated with octylmethoxycinnamate co-treated with the compound co-treated with butylparaben] results in increased expression of MMP3 mRNA (PMID 25305543)
- [the compound co-treated with tributyltin] results in increased expression of MMP8 mRNA (PMID 31129395)
- [the compound co-treated with bisphenol F co-treated with bisphenol S] results in decreased expression of MOCS1 mRNA (PMID 36041667)
- [the compound co-treated with bisphenol F co-treated with bisphenol S] results in increased expression of MOK mRNA (PMID 36041667)
- [the compound co-treated with bisphenol F co-treated with bisphenol S] results in decreased expression of MON1A mRNA (PMID 36041667)
- [the compound co-treated with bisphenol F co-treated with bisphenol S] results in increased expression of MORF4L1 mRNA (PMID 36041667)
- [the compound co-treated with Testosterone] results in increased expression of MORF4L1 mRNA (PMID 26496021)
- [the compound co-treated with Diethylhexyl Phthalate co-treated with Dibutyl Phthalate] affects the methylation of MORG1 promoter (PMID 23359474)
- [the compound co-treated with Testosterone] results in increased expression of MORN2 mRNA (PMID 26496021)
- [the compound co-treated with Estradiol] results in decreased expression of MOXD1 mRNA (PMID 26496021)
- [the compound co-treated with Testosterone] results in decreased expression of MOXD1 mRNA (PMID 26496021)
- [the compound co-treated with Estradiol] results in increased expression of MPC1 mRNA (PMID 26496021)
- [the compound co-treated with bisphenol F co-treated with bisphenol S] results in increased expression of MPC2 mRNA (PMID 36041667)
- [the compound co-treated with bisphenol F co-treated with bisphenol S] results in decreased expression of MPDU1 mRNA (PMID 36041667)
- [the compound co-treated with bisphenol F co-treated with bisphenol S] results in increased expression of MPI mRNA (PMID 36041667)
- [the compound co-treated with tributyltin] results in increased expression of MPPE1 mRNA (PMID 31129395)
- [Fructose co-treated with the compound] results in decreased expression of MPST protein (PMID 26930160)
- [the compound co-treated with tributyltin] results in increased expression of MPV17L mRNA (PMID 31129395)
- [the compound co-treated with bisphenol F co-treated with bisphenol S] results in decreased expression of MRAP2 mRNA (PMID 36041667)
- [the compound co-treated with Estradiol] results in decreased expression of MRPL11 mRNA (PMID 26496021)
- [the compound co-treated with bisphenol F co-treated with bisphenol S] results in increased expression of MRPL17 mRNA (PMID 36041667)
- [the compound co-treated with tributyltin] results in increased expression of MRPL18 mRNA (PMID 31129395)
- [the compound co-treated with bisphenol F co-treated with bisphenol S] results in decreased expression of MRPL2 mRNA (PMID 36041667)
- [the compound co-treated with Estradiol] results in decreased expression of MRPL23 mRNA (PMID 26496021)
- [the compound co-treated with bisphenol F co-treated with bisphenol S] results in increased expression of MRPL28 mRNA (PMID 36041667)
- [the compound co-treated with bisphenol F co-treated with bisphenol S] results in increased expression of MRPL32 mRNA (PMID 36041667)
- [the compound co-treated with tributyltin] results in increased expression of MRPL33 mRNA (PMID 31129395)
- [the compound co-treated with Testosterone] results in increased expression of MRPL36 mRNA (PMID 26496021)
- [the compound co-treated with Estradiol] results in decreased expression of MRPL37 mRNA (PMID 26496021)
- [the compound co-treated with Testosterone] results in increased expression of MRPL41L1 mRNA (PMID 26496021)
- [the compound co-treated with Estradiol] results in decreased expression of MRPL48 mRNA (PMID 26496021)
- [the compound co-treated with bisphenol F co-treated with bisphenol S] results in decreased expression of MRPL52 mRNA (PMID 36041667)
- [the compound co-treated with Estradiol] results in decreased expression of MRPL52 mRNA (PMID 26496021)
- [the compound co-treated with bisphenol F co-treated with bisphenol S] results in increased expression of MRPS18A mRNA (PMID 36041667)
- [the compound co-treated with Diethylhexyl Phthalate co-treated with Dibutyl Phthalate] affects the methylation of MRPS18B promoter (PMID 23359474)
- [the compound co-treated with Estradiol] results in decreased expression of MRPS18B mRNA (PMID 26496021)
- [the compound co-treated with Estradiol] results in decreased expression of MRPS18C mRNA (PMID 26496021)
- [the compound co-treated with Testosterone] results in decreased expression of MRPS18C mRNA (PMID 26496021)
- [the compound co-treated with bisphenol F co-treated with bisphenol S] results in increased expression of MRPS27 mRNA (PMID 36041667)
- [the compound co-treated with tributyltin] results in increased expression of MRPS33 mRNA (PMID 31129395)
- [the compound co-treated with bisphenol F co-treated with bisphenol S] results in decreased expression of MRPS35 mRNA (PMID 36041667)
- [the compound co-treated with bisphenol F co-treated with bisphenol S] results in increased expression of MRPS7 mRNA (PMID 36041667)
- [the compound co-treated with bisphenol F co-treated with bisphenol S] results in decreased expression of MSL1 mRNA (PMID 36041667)
- [the compound co-treated with Butter] affects the expression of MSL3L2 mRNA (PMID 28487351)
- [Fructose co-treated with the compound] results in increased expression of MSN protein (PMID 26930160)
- [the compound co-treated with Estradiol] results in decreased expression of MSRB1 mRNA (PMID 26496021)
- [the compound co-treated with bisphenol F co-treated with bisphenol S] results in increased expression of MSRB3 mRNA (PMID 36041667)
- [the compound co-treated with tributyltin] results in increased expression of MST1 mRNA (PMID 31129395)
- [the compound co-treated with bisphenol F co-treated with bisphenol S] results in decreased expression of MT2A mRNA (PMID 36041667)
- [the compound co-treated with Estradiol] results in decreased expression of MT3 mRNA (PMID 26496021)
- [the compound co-treated with Estradiol] results in decreased expression of MTA1 mRNA (PMID 26496021)
- [the compound co-treated with bisphenol F co-treated with bisphenol S] results in decreased expression of MTFR1L mRNA (PMID 36041667)
- [the compound co-treated with bisphenol F co-treated with bisphenol S] results in decreased expression of MTG2 mRNA (PMID 36041667)
- [the compound co-treated with Testosterone] results in decreased expression of MTHFD1L mRNA (PMID 26496021)
- [the compound co-treated with Estradiol] results in decreased expression of MTHFD2 mRNA (PMID 26496021)
- [the compound co-treated with bisphenol F co-treated with bisphenol S] results in increased expression of MTMR3 mRNA (PMID 36041667)
- 4-nonylphenol inhibits the reaction [the compound results in decreased expression of MTOR mRNA] (PMID 30228064)
- 4-nonylphenol inhibits the reaction [the compound results in increased phosphorylation of MTOR protein] (PMID 30228064)
- [the compound co-treated with bisphenol F co-treated with bisphenol S] results in decreased expression of MTOR mRNA (PMID 36041667)
- the compound inhibits the reaction [4-nonylphenol results in increased phosphorylation of MTOR protein] (PMID 30228064)
- the compound results in increased expression of and results in increased phosphorylation of MTOR protein (PMID 31551937)
- Fluvastatin inhibits the reaction [the compound results in increased phosphorylation of MTOR protein] (PMID 35465754)
- Fluvastatin promotes the reaction [taxifolin inhibits the reaction [the compound results in increased phosphorylation of MTOR protein]] (PMID 35465754)
- taxifolin inhibits the reaction [the compound results in increased phosphorylation of MTOR protein] (PMID 35465754)
- taxifolin promotes the reaction [Fluvastatin inhibits the reaction [the compound results in increased phosphorylation of MTOR protein]] (PMID 35465754)
- [the compound co-treated with tributyltin] results in increased expression of MTPN mRNA (PMID 31129395)
- [the compound co-treated with bisphenol F co-treated with bisphenol S] results in decreased expression of MTRFR mRNA (PMID 36041667)
- [the compound co-treated with tributyltin] results in decreased expression of MTTP mRNA (PMID 31129395)
- [the compound co-treated with Estradiol] results in increased expression of MTUS1 mRNA (PMID 26496021)
- [the compound co-treated with Estradiol] results in increased expression of MUC1 mRNA (PMID 26496021)
- [the compound co-treated with Estradiol] results in increased expression of MUC16 mRNA (PMID 26496021)
- [the compound co-treated with Testosterone] results in increased expression of MX2 mRNA (PMID 26496021)
- [the compound co-treated with tributyltin] results in decreased expression of MXD4 mRNA (PMID 31129395)
- [the compound co-treated with bisphenol F co-treated with bisphenol S] results in decreased expression of MYADM mRNA (PMID 36041667)
- [the compound co-treated with Estradiol] results in decreased expression of MYBBP1A mRNA (PMID 26496021)
- [the compound co-treated with Estradiol] results in increased expression of MYBL1 mRNA (PMID 26496021)
- [the compound co-treated with Diethylhexyl Phthalate co-treated with Diethylnitrosamine] results in increased expression of MYC mRNA (PMID 36608567)
- [the compound co-treated with Diethylhexyl Phthalate co-treated with Diethylnitrosamine] results in increased expression of MYC protein (PMID 36608567)
- [the compound co-treated with Diethylhexyl Phthalate] results in increased expression of MYC protein (PMID 34186418, 34910997)
- [the compound co-treated with Diethylnitrosamine co-treated with Methylnitrosourea co-treated with diisopropanolnitrosamine] results in increased expression of MYC mRNA (PMID 34186418)
- [the compound co-treated with Diethylnitrosamine co-treated with Methylnitrosourea co-treated with diisopropanolnitrosamine] results in increased expression of MYC protein (PMID 34186418)
- [the compound co-treated with Diethylnitrosamine] results in increased expression of MYC protein (PMID 36608567)
- [Diethylhexyl Phthalate co-treated with the compound co-treated with Diethylnitrosamine co-treated with Methylnitrosourea co-treated with diisopropanolnitrosamine] results in increased expression of MYC mRNA (PMID 34186418)
- [Diethylhexyl Phthalate co-treated with the compound co-treated with Diethylnitrosamine co-treated with Methylnitrosourea co-treated with diisopropanolnitrosamine] results in increased expression of MYC protein (PMID 34186418)
- [the compound co-treated with bisphenol F co-treated with bisphenol S] results in increased expression of MYCL mRNA (PMID 36041667)
- [the compound co-treated with tributyltin] results in increased expression of MYD88 mRNA (PMID 31129395)
- [the compound co-treated with bisphenol F co-treated with bisphenol S] results in increased expression of MYDGF mRNA (PMID 36041667)
- [the compound co-treated with bisphenol F co-treated with bisphenol S] results in decreased expression of MYEF2 mRNA (PMID 36041667)
- [the compound co-treated with Estradiol] results in decreased expression of MYH11 mRNA (PMID 26496021)
- [Fructose co-treated with the compound] results in increased expression of MYH9 protein (PMID 26930160)
- [the compound co-treated with bisphenol F co-treated with bisphenol S] results in increased expression of MYL6 mRNA (PMID 36041667)
- [the compound co-treated with bisphenol F co-treated with bisphenol S] results in decreased expression of MYLK2 mRNA (PMID 36041667)
- [the compound co-treated with Estradiol] results in increased expression of MYO6 mRNA (PMID 26496021)
- [the compound co-treated with Testosterone] results in decreased expression of MYOC mRNA (PMID 26496021)
- [the compound co-treated with Testosterone] results in decreased expression of MYOCD mRNA (PMID 26496021)
- [the compound co-treated with Testosterone] results in decreased expression of MYOM3 mRNA (PMID 26496021)
- [the compound co-treated with bisphenol F co-treated with bisphenol S] results in increased expression of MYRF mRNA (PMID 36041667)
- [the compound co-treated with bisphenol F co-treated with bisphenol S] results in decreased expression of MYT1L mRNA (PMID 36041667)
- [the compound co-treated with bisphenol F co-treated with bisphenol S] results in decreased expression of N4BP2L1 mRNA (PMID 36041667)
- [the compound co-treated with bisphenol F co-treated with bisphenol S] results in increased expression of NAA38 mRNA (PMID 36041667)
- [the compound co-treated with bisphenol F co-treated with bisphenol S] results in increased expression of NAA60 mRNA (PMID 36041667)
- [the compound co-treated with bisphenol F co-treated with bisphenol S] results in increased expression of NAAA mRNA (PMID 36041667)
- [the compound co-treated with Estradiol] results in increased expression of NAALADL2 mRNA (PMID 26496021)
- [the compound co-treated with Testosterone] results in decreased expression of NAALADL2 mRNA (PMID 26496021)
- [the compound co-treated with Estradiol] results in decreased expression of NABP2 mRNA (PMID 26496021)
- [the compound co-treated with bisphenol F co-treated with bisphenol S] results in increased expression of NACA mRNA (PMID 36041667)
- [the compound co-treated with tributyltin] results in increased expression of NACA mRNA (PMID 31129395)
- [the compound co-treated with bisphenol F co-treated with bisphenol S] results in decreased expression of NACAD mRNA (PMID 36041667)
- [the compound co-treated with bisphenol F co-treated with bisphenol S] results in increased expression of NACC1 mRNA (PMID 36041667)
- [the compound co-treated with Estradiol] results in decreased expression of NADK2 mRNA (PMID 26496021)
- [the compound co-treated with bisphenol F co-treated with bisphenol S] results in decreased expression of NAGA mRNA (PMID 36041667)
- [the compound co-treated with bisphenol F co-treated with bisphenol S] results in decreased expression of NAGLT1 mRNA (PMID 36041667)
- [the compound co-treated with Estradiol] results in increased expression of NAIP6 mRNA (PMID 26496021)
- [the compound co-treated with Estradiol] results in increased expression of NAP1L3 mRNA (PMID 26496021)
- [the compound co-treated with bisphenol F co-treated with bisphenol S] results in increased expression of NAPA mRNA (PMID 36041667)
- [the compound co-treated with Estradiol] results in increased expression of NAPEPLD mRNA (PMID 26496021)
- [the compound co-treated with bisphenol F co-treated with bisphenol S] results in increased expression of NAPSA mRNA (PMID 36041667)
- [the compound co-treated with Estradiol] results in decreased expression of NARS1 mRNA (PMID 26496021)
- [the compound co-treated with bisphenol F co-treated with bisphenol S] results in increased expression of NAT8F5 mRNA (PMID 36041667)
- [the compound co-treated with Estradiol] results in increased expression of NAV3 mRNA (PMID 26496021)
- [the compound co-treated with tributyltin] results in decreased expression of NBEAL2 mRNA (PMID 31129395)
- [the compound co-treated with bisphenol F co-treated with bisphenol S] results in decreased expression of NBL1 mRNA (PMID 36041667)
- [the compound co-treated with bisphenol F co-treated with bisphenol S] results in decreased expression of NCALD mRNA (PMID 36041667)
- [the compound co-treated with Estradiol] results in decreased expression of NCALD mRNA (PMID 26496021)
- [the compound co-treated with bisphenol F co-treated with bisphenol S] results in increased expression of NCAM1 mRNA (PMID 36041667)
- [the compound co-treated with Estradiol] results in decreased expression of NCAM1 mRNA (PMID 26496021)
- [the compound co-treated with Diethylhexyl Phthalate co-treated with Dibutyl Phthalate] affects the methylation of NCAM2 promoter (PMID 23359474)
- [the compound co-treated with Testosterone] results in increased expression of NCAN mRNA (PMID 26496021)
- [the compound co-treated with tributyltin] results in decreased expression of NCAPH2 mRNA (PMID 31129395)
- [the compound co-treated with Estradiol] results in increased expression of NCCRP1 mRNA (PMID 26496021)
- [the compound co-treated with bisphenol F co-treated with bisphenol S] results in decreased expression of NCDN mRNA (PMID 36041667)
- [the compound co-treated with Dietary Fats] results in increased expression of NCF1 mRNA (PMID 25112833)
- [the compound co-treated with bisphenol F co-treated with bisphenol S] results in increased expression of NCKAP1 mRNA (PMID 36041667)
- [the compound co-treated with bisphenol F co-treated with bisphenol S] results in decreased expression of NCL mRNA (PMID 36041667)
- [the compound co-treated with bisphenol F co-treated with bisphenol S] results in decreased expression of NCLN mRNA (PMID 36041667)
- [the compound co-treated with bisphenol F co-treated with bisphenol S] results in increased expression of NCOA1 mRNA (PMID 36041667)
- the compound inhibits the reaction [Genistein results in decreased expression of NCOA2 protein] (PMID 24884420)
- Genistein inhibits the reaction [the compound results in increased expression of NCOA2 protein] (PMID 24884420)
- the compound inhibits the reaction [Genistein results in decreased expression of NCOA3 protein] (PMID 24884420)
- Genistein inhibits the reaction [the compound results in increased expression of NCOA3 protein] (PMID 24884420)
- [the compound co-treated with bisphenol F co-treated with bisphenol S] results in decreased expression of NCOA5 mRNA (PMID 36041667)
- [the compound co-treated with Estradiol] results in increased expression of NCOA6 mRNA (PMID 26496021)
- [the compound co-treated with Estradiol] results in increased expression of NCOR1 mRNA (PMID 26496021)
- [the compound co-treated with tributyltin] results in increased expression of NCOR1 mRNA (PMID 31129395)
- [the compound co-treated with bisphenol F co-treated with bisphenol S] results in decreased expression of NCOR2 mRNA (PMID 36041667)
- [the compound co-treated with Estradiol] results in decreased expression of NCOR2 mRNA (PMID 26496021)
- [the compound co-treated with bisphenol F co-treated with bisphenol S] results in increased expression of ND1 mRNA (PMID 36041667)
- [the compound co-treated with bisphenol F co-treated with bisphenol S] results in increased expression of ND4L mRNA (PMID 36041667)
- [the compound co-treated with bisphenol F co-treated with bisphenol S] results in increased expression of ND5 mRNA (PMID 36041667)
- [the compound co-treated with tributyltin] results in increased expression of NDE1 mRNA (PMID 31129395)
- [the compound co-treated with Estradiol] results in decreased expression of NDFIP2 mRNA (PMID 26496021)
- [the compound co-treated with bisphenol F co-treated with bisphenol S] results in decreased expression of NDRG2 mRNA (PMID 36041667)
- [the compound co-treated with Diethylhexyl Phthalate co-treated with Dibutyl Phthalate] affects the methylation of NDRG2 promoter (PMID 23359474)
- [the compound co-treated with Estradiol] results in increased expression of NDRG3 mRNA (PMID 26496021)
- [the compound co-treated with Genistein] results in decreased methylation of NDRG3 gene (PMID 28505145)
- [the compound co-treated with Estradiol] results in increased expression of NDUFA1 mRNA (PMID 26496021)
- [the compound co-treated with Testosterone] results in increased expression of NDUFA1 mRNA (PMID 26496021)
- [the compound co-treated with bisphenol F co-treated with bisphenol S] results in increased expression of NDUFA12 mRNA (PMID 36041667)
- [the compound co-treated with Genistein] results in increased methylation of NDUFA13 gene (PMID 28505145)
- [the compound co-treated with bisphenol F co-treated with bisphenol S] results in increased expression of NDUFA3 mRNA (PMID 36041667)
- [the compound co-treated with Testosterone] results in increased expression of NDUFA3 mRNA (PMID 26496021)
- [Fructose co-treated with the compound] results in increased expression of NDUFA5 protein (PMID 26930160)
- [Fructose co-treated with the compound] results in decreased expression of NDUFA9 protein (PMID 26930160)
- [the compound co-treated with bisphenol F co-treated with bisphenol S] results in increased expression of NDUFAB1 mRNA (PMID 36041667)
- [the compound co-treated with bisphenol F co-treated with bisphenol S] results in increased expression of NDUFB10 mRNA (PMID 36041667)
- [the compound co-treated with bisphenol F co-treated with bisphenol S] results in decreased expression of NDUFB11 mRNA (PMID 36041667)
- [the compound co-treated with bisphenol F co-treated with bisphenol S] results in increased expression of NDUFB6 mRNA (PMID 36041667)
- [the compound co-treated with bisphenol F co-treated with bisphenol S] results in decreased expression of NDUFB7 mRNA (PMID 36041667)
- [the compound co-treated with bisphenol F co-treated with bisphenol S] results in increased expression of NDUFB8 mRNA (PMID 36041667)
- [the compound co-treated with Estradiol] results in decreased expression of NDUFC2 mRNA (PMID 26496021)
- [the compound co-treated with Genistein] results in decreased methylation of NDUFC2 gene (PMID 28505145)
- [the compound co-treated with bisphenol F co-treated with bisphenol S] results in increased expression of NDUFS1 mRNA (PMID 36041667)

Compound: bisphenol A (MeSH C006780)
